Relations of Homo sapiens KLK6 in Comparative Toxicogenomics Database, through Pathway Commons

KLK6 is affected by 17beta-estradiol [PMID 19619570, 21185374]; 2,3,7,8-tetrachlorodibenzodioxine [PMID 19619570, 21632981, 23152189, 33387578]; 4,4'-sulfonyldiphenol [PMID 33476716]; 4-nonylphenol [PMID 23626723]; 4-tert-octylphenol [PMID 23626723]; 5-aza-2'-deoxycytidine [PMID 23300844]; 5-fluorouracil [PMID 15352031]; Arsenic [PMID 32525701]; Lactic Acid [PMID 30851411]; Resveratrol [PMID 23557933]; all-trans-retinoic acid [PMID 21934132]; benzo[a]pyrene [PMID 27901495]; calcitriol [PMID 12040012, 16002434, 20206692, 21592394, 26485663]; cisplatin [PMID 23300844]; copper(II) sulfate [PMID 19549813]; cytarabine [PMID 21198554]; entinostat [PMID 27188386]; hydroquinone [PMID 31256213]; ketoconazole [PMID 26485663]; nickel atom [PMID 25583101]; sodium arsenite [PMID 28589171]; testosterone [PMID 21592394]; titanium dioxide [PMID 34973136]; triclosan [PMID 30510588]; zoledronic acid [PMID 24714768].